Data on one enzyme class from the literature (BRENDA) (part 4 of 26)
Reaction: a 2'-deoxyribonucleoside 5'-triphosphate + DNAn = diphosphate + DNAn+1
KM in Saccharolobus solfataricus: steady-state kinetics [DeCarlo 2008]; pre-steady state kinetics, and biphasic kinetics of nucleotide incorporation at 56°C [Fiala 2008]; biphasic kinetic analysis support a universal kinetic mechanism for the bypass of DNA double lesions, binding constants of the Dpo4-DNA binary complex, overview [Brown 2008]; steady-state kinetic parameters for single-base extension reactions by Dpo4 in the presence of either Ca2+ or Mg2+ [Irimia 2006]; steady-state kinetic parameters for next-base extension past 3-(2'-deoxy-beta-D-erythro-pentofuranosyl) pyrimido[1,2-alpha]purin-10(3H)-one [Eoff 2009b]; kinetic parameters of several elementary steps for the forward polymerization reaction [Brown 2009]; kinetic parameters for nucleotide incorporation by Sso pol B1 exo(-) at 55°C [Zhang 2010a]; 0.00044 mM for dCTP (pH 7.8, 37°C, incorporation of dCTP opposite (8oxoG) in the double stranded oligonucleotide: 5'-GGGGGAAGGATTC-3'/3'-CCCCCTTCCTAAG(8ocoG)CACT-5') [Zang 2006b]; 0.0077 mM for dCTP (pH 7.8, 37°C, incorporation of dCTP opposite (G) in the double stranded oligonucleotide: 5'-GGGGGAAGGATTC-3'/3'-CCCCCTTCCTAAG(G)CACT-5') [Zang 2006b]; 0.02 mM for dATP (pH 7.8, 37°C, incorporation of dATP opposite (8oxoG) in the double stranded oligonucleotide: 5'-GGGGGAAGGATTC-3'/3'-CCCCCTTCCTAAG(8ocoG)CACT-5') [Zang 2006b]; 0.028 mM for dGTP (pH 7.8, 37°C, incorporation of dGTP opposite (8oxoG) in the double stranded oligonucleotide: 5'-GGGGGAAGGATTC-3'/3'-CCCCCTTCCTAAG(8ocoG)CACT-5') [Zang 2006b]; 0.086 mM for dGTP (pH 7.8, 37°C, incorporation of dGTP opposite (G) in the double stranded oligonucleotide: 5'-GGGGGAAGGATTC-3'/3'-CCCCCTTCCTAAG(G)CACT-5') [Zang 2006b]; 0.18 mM for dATP (pH 7.8, 37°C, incorporation of dATP opposite (G) in the double stranded oligonucleotide: 5'-GGGGGAAGGATTC-3'/3'-CCCCCTTCCTAAG(G)CACT-5') [Zang 2006b]; steady-state kinetic parameters for one-base incorporation [Eoff 2007b]; steady-state kinetic parameters for the single dNTP incorporation by Dpo4 T239W [Zhang 2009d]; steady-state kinetic parameters for one-base incorporation opposite G and N2-alkyl G adducts by Dpo4. Steady-state kinetic parameters for next base extension from G (or N2-alkyl G):C (or T) template primer termini by Dpo4 [Zhang 2009e]; steady-state kinetic parameters for dCTP incorporation by Dpo4 T239W [Zhang 2010b]; pre-steady-state kinetic constants for dNTP and rNTP incorporation by wild-type and F12A mutant enzyme [DeLucia 2003]; biphasic dissociation kinetics of the polymerase-DNA binary complex [Maxwell 2013]
KM in Saccharolobus solfataricus: 0.0012 mM for North-methanocarba-dATP (pH 7.5, 37°C) [Ketkar 2012]; 0.0013 mM for South-methanocarba-dATP (pH 7.5, 37°C) [Ketkar 2012]; 0.0014 mM for dATP (pH 7.5, 37°C) [Ketkar 2012]; 0.0087 mM for North-methanocarba-dATP (pH 7.5, 37°C) [Ketkar 2012]; 0.01 mM for dATP (pH 7.5, 37°C) [Ketkar 2012]; steady-state kinetic parameters for single-nucleotide incorporation opposite the C8- and N2-2-amino-3-methylimidazo[4,5-f]quinoline adducts of dGuo at the G3- and G1-positions of the NarI recognition sequence by Dpo4 [Stover 2006]; 0.000077 mM for dCTP (pH 7.8, 37°C, dCTP insertion opposite an unmodified deoxyguanosine in 5'-TCAT-(N6-(2-deoxy-D-erythro-pentofuranosyl)-2,6-diamino-3,4-dihydro-4-oxo-5-N-methylformamidopyrimidine)-GAATCCTTACGAGCATCGCCCCC-3') [Christov 2009]; 0.000098 mM for dCTP (pH 7.8, 37°C, dCTP insertion opposite the N6-(2-deoxy-D-erythro-pentofuranosyl)-2,6-diamino-3,4-dihydro-4-oxo-5-N-methylformamidopyrimidine lesion in 5'-TCAT-(N6-(2-deoxy-D-erythro-pentofuranosyl)-2,6-diamino-3,4-dihydro-4-oxo-5-N-methylformamidopyrimidine)-GAATCCTTACGAGCATCGCCCCC-3') [Christov 2009]; 0.0002 mM for dCTP (pH 7.8, 37°C, dCTP insertion opposite an unmodified deoxyguanosine in 5'-TCGT-G-TCAATCCTTACGAGCATCGCCCCC-3') [Christov 2009]; 0.00071 mM for dCTP (pH 7.8, 37°C, dCTP insertion opposite the N6-(2-deoxy-D-erythro-pentofuranosyl)-2,6-diamino-3,4-dihydro-4-oxo-5-N-methylformamidopyrimidine lesion in 5'-TCGT-(N6-(2-deoxy-D-erythro-pentofuranosyl)-2,6-diamino-3,4-dihydro-4-oxo-5-N-methylformamidopyrimidine)-TCAATCCTTACGAGCATCGCCCCC-3') [Christov 2009]; 0.006 mM for dTTP (pH 7.8, 37°C, dTTP insertion opposite the N6-(2-deoxy-D-erythro-pentofuranosyl)-2,6-diamino-3,4-dihydro-4-oxo-5-N-methylformamidopyrimidine lesion in 5'-TCAT-(N6-(2-deoxy-D-erythro-pentofuranosyl)-2,6-diamino-3,4-dihydro-4-oxo-5-N-methylformamidopyrimidine)-GAATCCTTACGAGCATCGCCCCC-3') [Christov 2009]; 0.007 mM for dATP (pH 7.8, 37°C, dATP insertion opposite the N6-(2-deoxy-D-erythro-pentofuranosyl)-2,6-diamino-3,4-dihydro-4-oxo-5-N-methylformamidopyrimidine lesion in 5'-TCAT-(N6-(2-deoxy-D-erythro-pentofuranosyl)-2,6-diamino-3,4-dihydro-4-oxo-5-N-methylformamidopyrimidine)-GAATCCTTACGAGCATCGCCCCC-3') [Christov 2009]; 0.0088 mM for dATP (pH 7.8, 37°C, dATP insertion opposite the N6-(2-deoxy-D-erythro-pentofuranosyl)-2,6-diamino-3,4-dihydro-4-oxo-5-N-methylformamidopyrimidine lesion in 5'-TCGT-(N6-(2-deoxy-D-erythro-pentofuranosyl)-2,6-diamino-3,4-dihydro-4-oxo-5-N-methylformamidopyrimidine)-TCAATCCTTACGAGCATCGCCCCC-3') [Christov 2009]
KM in Saccharolobus solfataricus: 0.013 mM for dGTP (pH 7.8, 37°C, dGTP insertion opposite the N6-(2-deoxy-D-erythro-pentofuranosyl)-2,6-diamino-3,4-dihydro-4-oxo-5-N-methylformamidopyrimidine lesion in 5'-TCAT-(N6-(2-deoxy-D-erythro-pentofuranosyl)-2,6-diamino-3,4-dihydro-4-oxo-5-N-methylformamidopyrimidine)-GAATCCTTACGAGCATCGCCCCC-3') [Christov 2009]; 0.022 mM for dATP (pH 7.8, 37°C, dATP insertion opposite an unmodified deoxyguanosine in 5'-TCAT-(N6-(2-deoxy-D-erythro-pentofuranosyl)-2,6-diamino-3,4-dihydro-4-oxo-5-N-methylformamidopyrimidine)-GAATCCTTACGAGCATCGCCCCC-3') [Christov 2009]; 0.029 mM for dTTP (pH 7.8, 37°C, dTTP insertion opposite an unmodified deoxyguanosine in 5'-TCAT-(N6-(2-deoxy-D-erythro-pentofuranosyl)-2,6-diamino-3,4-dihydro-4-oxo-5-N-methylformamidopyrimidine)-GAATCCTTACGAGCATCGCCCCC-3') [Christov 2009]; 0.03 mM for dATP (pH 7.8, 37°C, dATP insertion opposite an unmodified deoxyguanosine in 5'-TCGT-G-TCAATCCTTACGAGCATCGCCCCC-3') [Christov 2009]; 0.049 mM for dGTP (pH 7.8, 37°C, dGCTP insertion opposite an unmodified deoxyguanosine in 5'-TCAT-(N6-(2-deoxy-D-erythro-pentofuranosyl)-2,6-diamino-3,4-dihydro-4-oxo-5-N-methylformamidopyrimidine)-GAATCCTTACGAGCATCGCCCCC-3') [Christov 2009]; steady-state parameters for the enzyme catalyzed insertion opposite and extension past O2-alkyl-dT [Gowda 2012]; steady-state kinetic parameters for next base extension from G:C and AP site:A (or C) template:primer termini [Lim 2012]; 0.0041 mM for dCTP (pH 7.5, 37°C, dNTP incorporation opposite DNA lesions, template base: N2-MeG) [Lim 2012]; 0.012 mM for dCTP (pH 7.5, 37°C, dNTP incorporation opposite DNA lesions, template base: G) [Lim 2012]; 0.012 mM for dGTP (pH 7.5, 37°C, dNTP incorporation opposite DNA lesions, template base: O6-MeG) [Lim 2012]; 0.026 mM for dCTP (pH 7.5, 37°C, dNTP incorporation opposite DNA lesions, template base: N2-BzG) [Lim 2012]; 0.027 mM for dCTP (pH 7.5, 37°C, dNTP incorporation opposite DNA lesions, template: abasic site) [Lim 2012]; 0.045 mM for dCTP (pH 7.5, 37°C, dNTP incorporation opposite DNA lesions, template base: O6-MeG) [Lim 2012]; 0.05 mM for dGTP (pH 7.5, 37°C, dNTP incorporation opposite DNA lesions, template base: N2-BzG) [Lim 2012]; 0.052 mM for dCTP (pH 7.5, 37°C, dNTP incorporation opposite DNA lesions, template base: O6-BzG) [Lim 2012]; 0.077 mM for dGTP (pH 7.5, 37°C, dNTP incorporation opposite DNA lesions, template base: O6-BzG) [Lim 2012]; 0.11 mM for dTTP (pH 7.5, 37°C, dNTP incorporation opposite DNA lesions, template base: N2-BzG) [Lim 2012]
KM in Saccharolobus solfataricus: 0.25 mM for dGTP (pH 7.5, 37°C, dNTP incorporation opposite DNA lesions, template base: N2-MeG) [Lim 2012]; 0.43 mM for dGTP (pH 7.5, 37°C, dNTP incorporation opposite DNA lesions, template base: G) [Lim 2012]; 0.59 mM for dATP (pH 7.5, 37°C, dNTP incorporation opposite DNA lesions, template base: N2-BzG) [Lim 2012]; 0.6 mM for dGTP (pH 7.5, 37°C, dNTP incorporation opposite DNA lesions, template: abasic site) [Lim 2012]; 0.79 mM for dATP (pH 7.5, 37°C, dNTP incorporation opposite DNA lesions, template base: N2-MeG) [Lim 2012]; 0.87 mM for dTTP (pH 7.5, 37°C, dNTP incorporation opposite DNA lesions, template base: O6-BzG) [Lim 2012]; 0.88 mM for dATP (pH 7.5, 37°C, dNTP incorporation opposite DNA lesions, template base: G) [Lim 2012]; 0.94 mM for dTTP (pH 7.5, 37°C, dNTP incorporation opposite DNA lesions, template base: G) [Lim 2012]; 1.1 mM for dATP (pH 7.5, 37°C, dNTP incorporation opposite DNA lesions, template: abasic site) [Lim 2012]; 1.2 mM for dATP (pH 7.5, 37°C, dNTP incorporation opposite DNA lesions, template base: O6-BzG) [Lim 2012]; 1.3 mM for dTTP (pH 7.5, 37°C, dNTP incorporation opposite DNA lesions, template base: N2-MeG) [Lim 2012]; 2.2 mM for dATP (pH 7.5, 37°C, dNTP incorporation opposite DNA lesions, template base: O6-MeG) [Lim 2012]; 3.8 mM for dTTP (pH 7.5, 37°C, dNTP incorporation opposite DNA lesions, template base: O6-MeG) [Lim 2012]; 8.9 mM for dTTP (pH 7.5, 37°C, dNTP incorporation opposite DNA lesions, template: abasic site) [Lim 2012]; 0.0093 mM for dTTP (pH 7.5, 37°C, dTTP insertion opposite the N6dA-butanetriol in 5'-TCTC-N6dA-butanetriol-GTTTATGGACCACC-3') [Cho 2013]; 0.0103 mM for dTTP (pH 7.5, 37°C, dTTP insertion opposite an unmodified deoxyadenosine in 5'-TCTCAGTTTATGGACCACC-3') [Cho 2013]; 0.013 mM for dTTP (pH 7.5, 37°C, dTTP insertion opposite the N6dA-(OH)2butyl-GSH in 5'-TCTC-N6dA-(OH)2butyl-GSH-GTTTATGGACCACC-3') [Cho 2013]; 0.018 mM for dCTP (pH 7.5, 37°C, dCTP insertion opposite the N6dA-butanetriol in 5'-TCTC-N6dA-butanetriol-GTTTATGGACCACC-3') [Cho 2013]; 0.02 mM for dCTP (pH 7.5, 37°C, dCTP insertion opposite the N6dA-(OH)2butyl-GSH in 5'-TCTC-N6dA-(OH)2butyl-GSH-GTTTATGGACCACC-3') [Cho 2013]; 0.022 mM for dCTP (pH 7.5, 37°C, dCTP insertion opposite an unmodified deoxyadenosine in 5'-TCTCAGTTTATGGACCACC-3') [Cho 2013]; 0.01 mM for dCTP (pH 7.4, 37°C, steady-state kinetics for single nucleotide primer extension with guanine as template) [Stornetta 2013]; 0.013 mM for 5-Methyl-dCTP (pH 7.4, 37°C, steady-state kinetics for single nucleotide primer extension with guanine as template) [Stornetta 2013]
KM in Saccharolobus solfataricus: 0.067 mM for 2-thio-dCTP (pH 7.4, 37°C, steady-state kinetics for single nucleotide primer extension with guanine as template) [Stornetta 2013]; 0.16 mM for dPTP (pH 7.4, 37°C, steady-state kinetics for single nucleotide primer extension with guanine as template) [Stornetta 2013]; 0.773 mM for dCTP (pH 7.4, 37°C, steady-state kinetics for single nucleotide primer extension with O6-methylguanine as template) [Stornetta 2013]; 0.98 mM for 2-thio-dCTP (pH 7.4, 37°C, steady-state kinetics for single nucleotide primer extension with O6-methylguanine as template) [Stornetta 2013]; 1.22 mM for 5-Methyl-dCTP (pH 7.4, 37°C, steady-state kinetics for single nucleotide primer extension with O6-methylguanine as template) [Stornetta 2013]; pH 7.5, 50°C, Km is 0.71 mM for incorporation of dTTP in a 61mer template containing N6-furfuryl-deoxyadenosine [Walsh 2013]; kinetic for nucleotide insertion opposite template cytosine [Kokoska 2002]; 0.012 mM for dCTP (37°C, pH 7.4, mutant enzyme T239W) [Beckman 2008]; 0.014 mM for dCTP (37°C, pH 7.4, mutant enzyme N188W) [Beckman 2008]; kinetic parameters for single dNTP incorporation opposite template 26-mer-N-(deoxyguanosin-8-yl)-1-aminopyrene [Sherrer 2009]; 0.0084 mM for dCTP (pH 7.5, 37°C, DNA polymerase Dpo1) [Choi 2011]; 0.0098 mM for dCTP (pH 7.5, 37°C, DNA polymerase Dpo2) [Choi 2011]; 0.039 mM for dCTP (pH 7.5, 37°C, DNA polymerase Dpo4) [Choi 2011]; 0.075 mM for dCTP (pH 7.5, 37°C, DNA polymerase Dpo3) [Choi 2011]; 0.19 mM for dGTP (pH 7.5, 37°C, DNA polymerase Dpo3) [Choi 2011]; 0.39 mM for dATP (pH 7.5, 37°C, DNA polymerase Dpo3) [Choi 2011]; 0.47 mM for dGTP (pH 7.5, 37°C, DNA polymerase Dpo4) [Choi 2011]; 0.69 mM for dATP (pH 7.5, 37°C, DNA polymerase Dpo4) [Choi 2011]; 0.93 mM for dTTP (pH 7.5, 37°C, DNA polymerase Dpo3) [Choi 2011]; 1.6 mM for dTTP (pH 7.5, 37°C, DNA polymerase Dpo4) [Choi 2011]; 2.1 mM for dATP (pH 7.5, 37°C, DNA polymerase Dpo1) [Choi 2011]; 2.5 mM for dGTP (pH 7.5, 37°C, DNA polymerase Dpo1) [Choi 2011]; 3.1 mM for dTTP (pH 7.5, 37°C, DNA polymerase Dpo1) [Choi 2011]; 3.7 mM for dTTP (pH 7.5, 37°C, DNA polymerase Dpo2) [Choi 2011]; 0.0025 mM for dCTP (template base: dG, pH 7.5, 37°C) [Zhang 2009f]; 0.0061 mM for dTTP (template base: dA, pH 7.5, 37°C) [Zhang 2009f]; 0.0068 mM for dCTP (template base: 2-fluoro-2'-deoxyinosine, pH 7.5, 37°C) [Zhang 2009f]; 0.011 mM for dATP (template base: dT, pH 7.5, 37°C) [Zhang 2009f]; 0.017 mM for dGTP (template base: dC, pH 7.5, 37°C) [Zhang 2009f]
KM in Saccharolobus solfataricus: 0.017 mM for dCTP (template base: dI, pH 7.5, 37°C) [Zhang 2009f]; 0.19 mM for dGTP (template base: dG, pH 7.5, 37°C) [Zhang 2009f]; 0.2 mM for dTTP (template base: 2-fluoro-2'-deoxyinosine, pH 7.5, 37°C) [Zhang 2009f]; 0.2 mM for dATP (template base: dI, pH 7.5, 37°C) [Zhang 2009f]; 0.2 mM for dGTP (template base: dI, pH 7.5, 37°C) [Zhang 2009f]; 0.48 mM for dGTP (template base: dX, pH 7.5, 37°C) [Zhang 2009f]; 0.49 mM for dATP (template base: dG, pH 7.5, 37°C) [Zhang 2009f]; 0.56 mM for dTTP (template base: dX, pH 7.5, 37°C) [Zhang 2009f]; 0.58 mM for dGTP (template base: dT, pH 7.5, 37°C) [Zhang 2009f]; 0.72 mM for dATP (template base: dX, pH 7.5, 37°C) [Zhang 2009f]; 0.73 mM for dCTP (template base: dX, pH 7.5, 37°C) [Zhang 2009f]; 0.75 mM for dTTP (template base: dT, pH 7.5, 37°C) [Zhang 2009f]; 0.77 mM for dGTP (template base: dA, pH 7.5, 37°C) [Zhang 2009f]; 0.78 mM for dTTP (template base: dG, pH 7.5, 37°C) [Zhang 2009f]; 0.82 mM for dTTP (template base: dI, pH 7.5, 37°C) [Zhang 2009f]; 0.84 mM for dATP (template base: dA, pH 7.5, 37°C) [Zhang 2009f]; 0.94 mM for dCTP (template base: dT, pH 7.5, 37°C) [Zhang 2009f]; 0.99 mM for dTTP (template base: 2-bromo-2'-deoxyinosine, pH 7.5, 37°C) [Zhang 2009f]; 1 mM for dCTP (template base: dA, pH 7.5, 37°C) [Zhang 2009f]; 1.1 mM for dTTP (template base: dC, pH 7.5, 37°C) [Zhang 2009f]; 1.8 mM for dCTP (template base: dC, pH 7.5, 37°C) [Zhang 2009f]; 1.9 mM for dATP (template base: dC, pH 7.5, 37°C) [Zhang 2009f]; 2 mM for dCTP (template base: 2-bromo-2'-deoxyinosine, pH 7.5, 37°C) [Zhang 2009f]; pH 7.5, 24°C, steady-state kinetic parameters for mispair extension by Dpo4 [Trincao 2004]; 0.0008 mM for dATP (pH 7.5, 60°C, incorporation opposite the 5'-thymine of an nondamaged template) [Johnson 2005]; 0.0011 mM for 7-deaza-2'-deoxyadenosine 5'-triphosphate (pH 7.5, 60°C, incorporation opposite the 5'-thymine of an nondamaged template) [Johnson 2005]; 0.0024 mM for 7-deaza-2'-deoxyadenosine 5'-triphosphate (pH 7.5, 60°C, incorporation opposite the 3'-thymine of an nondamaged template) [Johnson 2005]; 0.0028 mM for dATP (pH 7.5, 60°C, incorporation opposite the 3'-thymine of an nondamaged template) [Johnson 2005]; 0.0028 mM for 7-deaza-2'-deoxyadenosine 5'-triphosphate (pH 7.5, 60°C, incorporation opposite the 5'-thymine of a cis-syn thymine dimer of the template) [Johnson 2005]; 0.0032 mM for dATP (pH 7.5, 60°C, incorporation opposite the 5'-thymine of a cis-syn thymine dimer of the template) [Johnson 2005]
KM in Saccharolobus solfataricus: 0.006 mM for 2-aminopurine-2'-deoxy-D-ribose 5'-triphosphate (pH 7.5, 60°C, incorporation opposite the 5'-thymine of an nondamaged template) [Johnson 2005]; 0.0144 mM for 2-aminopurine-2'-deoxy-D-ribose 5'-triphosphate (pH 7.5, 60°C, incorporation opposite the 5'-thymine of a cis-syn thymine dimer of the template) [Johnson 2005]; 0.205 mM for dATP (pH 7.5, 60°C, incorporation opposite an abasic site) [Johnson 2005]; 0.223 mM for N1-methyl-2'-deoxyadenosine 5'-triphosphate (pH 7.5, 60°C, incorporation opposite an abasic site) [Johnson 2005]; 0.232 mM for N1-methyl-2'-deoxyadenosine 5'-triphosphate (pH 7.5, 60°C, incorporation opposite the 5'-thymine of an nondamaged template) [Johnson 2005]; 0.279 mM for N1-methyl-2'-deoxyadenosine 5'-triphosphate (pH 7.5, 60°C, incorporation opposite the 3'-thymine of an nondamaged template) [Johnson 2005]; 0.287 mM for N1-methyl-2'-deoxyadenosine 5'-triphosphate (pH 7.5, 60°C, incorporation opposite the 3'-thymine of a cis-syn thymine dimer of the template) [Johnson 2005]; 0.297 mM for 7-deaza-2'-deoxyadenosine 5'-triphosphate (pH 7.5, 60°C, incorporation opposite an abasic site) [Johnson 2005]; 0.325 mM for dATP (pH 7.5, 60°C, incorporation opposite the 3'-thymine of a cis-syn thymine dimer of the template) [Johnson 2005]; 0.344 mM for 7-deaza-2'-deoxyadenosine 5'-triphosphate (pH 7.5, 60°C, incorporation opposite the 3'-thymine of a cis-syn thymine dimer of the template) [Johnson 2005]; 0.403 mM for N1-methyl-2'-deoxyadenosine 5'-triphosphate (pH 7.5, 60°C, incorporation opposite the 5'-thymine of a cis-syn thymine dimer of the template) [Johnson 2005]; kinetic study of dNTP primer-extension opposite a benzo[a]pyrene-N2-dG-adduct with four DNA polymerases, including Sulfolobus solfataricus Dpo4 and Sulfolobus acidocaldarius Dbh. Vmax/Km is similar for correct dCTP insertion with Dpo4 and Dbh. Compared to Dpo4, Dbh misinsertion is slower for dATP (about 20fold), dGTP (about 110fold) and dTTP (about 6fold), due to decreases in Vmax. These findings provide support that Dbh is in the same Y-Family DNA polymerase class as eukaryotic DNA polymerase kappa and bacterial DNA polymerase IV, which accurately bypass N2-dG adducts [Sholder 2014]; 0.77 mM for dATP (pH and temperature not specified in the publication) [Sholder 2014]; 0.94 mM for dTTP (pH and temperature not specified in the publication) [Sholder 2014]; 1.2 mM for dGTP (pH and temperature not specified in the publication) [Sholder 2014]
KM in Saccharolobus solfataricus: 2.5 mM for dCTP (pH and temperature not specified in the publication) [Sholder 2014]
kcat in Saccharolobus solfataricus: steady-state kinetic parameters for single-base extension reactions by Dpo4 in the presence of either Ca2+ or Mg2+ [Irimia 2006]; the fidelity of nucleotide incorporation by Dpo3 from the polymerase active site alone is 1000-10000 at 37°C. The functional exonuclease proofreading active site will increase fidelity by at least 100 [Bauer 2012]; 0.64 s-1 for dTTP (pH 7.5, 25°C) [Cramer 2005]; 2.5 s-1 for dATP (pH 7.5, 25°C) [Cramer 2005]; 3.7 s-1 for dGTP (pH 7.5, 25°C) [Cramer 2005]; 5.6 s-1 for dCTP (pH 7.5, 25°C) [Cramer 2005]; DNA polymerase IV (Dpo4) shows 90-fold higher incorporation efficiency of dCTP > dATP opposite 8-oxoG and 4-fold higher efficiency of extension beyond an 8-oxoG:C pair than an 8-oxoG:A pair. The catalytic efficiency for these events (with dCTP or C) is similar for G and 8-oxoG templates. Extension beyond an 8-oxoG:C pair is similar to G:C and faster than for an 8-oxoG:A pair, in contrast to other polymerases. dCTP insertion opposite 8-oxoG was lower than for opposite guanine [Zang 2006b]; 0.000083 s-1 for dATP (pH 7.8, 37°C, incorporation of dATP opposite (G) in the double stranded oligonucleotide: 5'-GGGGGAAGGATTC-3'/3'-CCCCCTTCCTAAG(G)CACT-5') [Zang 2006b]; 0.00038 s-1 for dGTP (pH 7.8, 37°C, incorporation of dGTP opposite (8oxoG) in the double stranded oligonucleotide: 5'-GGGGGAAGGATTC-3'/3'-CCCCCTTCCTAAG(8oxoG)CACT-5') [Zang 2006b]; 0.00068 s-1 for dGTP (pH 7.8, 37°C, incorporation of dGTP opposite (G) in the double stranded oligonucleotide: 5'-GGGGGAAGGATTC-3'/3'-CCCCCTTCCTAAG(G)CACT-5') [Zang 2006b]; 0.0025 s-1 for dATP (pH 7.8, 37°C, incorporation of dATP opposite (8oxoG) in the double stranded oligonucleotide: 5'-GGGGGAAGGATTC-3'/3'-CCCCCTTCCTAAG(8oxoG)CACT-5') [Zang 2006b]; 0.005 s-1 for dCTP (pH 7.8, 37°C, incorporation of dCTP opposite (8oxoG) in the double stranded oligonucleotide: 5'-GGGGGAAGGATTC-3'/3'-CCCCCTTCCTAAG(8oxoG)CACT-5') [Zang 2006b]; 0.013 s-1 for dCTP (pH 7.8, 37°C, incorporation of dCTP opposite (G) in the double stranded oligonucleotide: 5'-GGGGGAAGGATTC-3'/3'-CCCCCTTCCTAAG(G)CACT-5') [Zang 2006b]; steady-state kinetic parameters for one-base incorporation [Eoff 2007b]; steady-state kinetic parameters for the single dNTP incorporation by Dpo4 T239W [Zhang 2009d]; steady-state kinetic parameters for one-base incorporation opposite G and N2-alkyl G adducts by Dpo4. Steady-state kinetic parameters for next base extension from G (or N2-alkyl G):C (or T) template primer termini by Dpo4 [Zhang 2009e]
kcat in Saccharolobus solfataricus: steady-state kinetic parameters for dCTP incorporation by Dpo4 T239W [Zhang 2010b]; pre-steady-state kinetic constants for dNTP and rNTP incorporation by wild-type and F12A mutant enzyme [DeLucia 2003]; 0.0088 s-1 for South-methanocarba-dATP (pH 7.5, 37°C) [Ketkar 2012]; 0.014 s-1 for North-methanocarba-dATP (pH 7.5, 37°C) [Ketkar 2012]; 0.023 s-1 for dATP (pH 7.5, 37°C) [Ketkar 2012]; 0.08 s-1 for North-methanocarba-dATP (pH 7.5, 37°C) [Ketkar 2012]; 0.3 s-1 for dATP (pH 7.5, 37°C) [Ketkar 2012]; steady-state kinetic parameters for single-nucleotide incorporation opposite the C8- and N2-2-amino-3-methylimidazo[4,5-f]quinoline adducts of dGuo at the G3- and G1-positions of the NarI recognition sequence by Dpo4 [Stover 2006]; 0.00013 s-1 for dTTP (pH 7.8, 37°C, dTTP insertion opposite N6-(2-deoxy-D-erythro-pentofuranosyl)-2,6-diamino-3,4-dihydro-4-oxo-5-N-methylformamidopyrimidine in 5'-TCAT-(N6-(2-deoxy-D-erythro-pentofuranosyl)-2,6-diamino-3,4-dihydro-4-oxo-5-N-methylformamidopyrimidine)-GAATCCTTACGAGCATCGCCCCC-3') [Christov 2009]; 0.0002 s-1 for dATP (pH 7.8, 37°C, dATP insertion opposite N6-(2-deoxy-D-erythro-pentofuranosyl)-2,6-diamino-3,4-dihydro-4-oxo-5-N-methylformamidopyrimidine in 5'-TCAT-(N6-(2-deoxy-D-erythro-pentofuranosyl)-2,6-diamino-3,4-dihydro-4-oxo-5-N-methylformamidopyrimidine)-GAATCCTTACGAGCATCGCCCCC-3') [Christov 2009]; 0.00024 s-1 for dATP (pH 7.8, 37°C, dATP insertion opposite N6-(2-deoxy-D-erythro-pentofuranosyl)-2,6-diamino-3,4-dihydro-4-oxo-5-N-methylformamidopyrimidine in 5'-TCGT-(N6-(2-deoxy-D-erythro-pentofuranosyl)-2,6-diamino-3,4-dihydro-4-oxo-5-N-methylformamidopyrimidine)-TCAATCCTTACGAGCATCGCCCCC-3') [Christov 2009]; 0.00024 s-1 for dCTP (pH 7.8, 37°C, dCTP insertion opposite an unmodified deoxyguanosine in 5'-TCGT-G-TCAATCCTTACGAGCATCGCCCCC-3') [Christov 2009]; 0.00025 s-1 for dATP (pH 7.8, 37°C, dATP insertion opposite an unmodified deoxyguanosine in 5'-TCAT-G-GAATCCTTACGAGCATCGCCCCC-3') [Christov 2009]; 0.00027 s-1 for dCTP (pH 7.8, 37°C, dCTP insertion opposite N6-(2-deoxy-D-erythro-pentofuranosyl)-2,6-diamino-3,4-dihydro-4-oxo-5-N-methylformamidopyrimidine in 5'-TCAT-(N6-(2-deoxy-D-erythro-pentofuranosyl)-2,6-diamino-3,4-dihydro-4-oxo-5-N-methylformamidopyrimidine)-GAATCCTTACGAGCATCGCCCCC-3') [Christov 2009]; 0.00029 s-1 for dATP (pH 7.8, 37°C, dATP insertion opposite an unmodified deoxyguanosine in 5'-TCGT-G-TCAATCCTTACGAGCATCGCCCCC-3') [Christov 2009]; 0.00029 s-1 for dTTP (pH 7.8, 37°C, dTTP insertion opposite an unmodified deoxyguanosine in 5'-TCAT-G-GAATCCTTACGAGCATCGCCCCC-3') [Christov 2009]
kcat in Saccharolobus solfataricus: 0.0003 s-1 for dCTP (pH 7.8, 37°C, dCTP insertion opposite an unmodified deoxyguanosine in 5'-TCAT-G-GAATCCTTACGAGCATCGCCCCC-3') [Christov 2009]; 0.00043 s-1 for dGTP (pH 7.8, 37°C, dGTP insertion opposite an unmodified deoxyguanosine in 5'-TCAT-G-GAATCCTTACGAGCATCGCCCCC-3') [Christov 2009]; 0.00053 s-1 for dCTP (pH 7.8, 37°C, dCTP insertion opposite N6-(2-deoxy-D-erythro-pentofuranosyl)-2,6-diamino-3,4-dihydro-4-oxo-5-N-methylformamidopyrimidine in 5'-TCGT-(N6-(2-deoxy-D-erythro-pentofuranosyl)-2,6-diamino-3,4-dihydro-4-oxo-5-N-methylformamidopyrimidine)-TCAATCCTTACGAGCATCGCCCCC-3') [Christov 2009]; 0.0006 s-1 for dGTP (pH 7.8, 37°C, dGTP insertion opposite N6-(2-deoxy-D-erythro-pentofuranosyl)-2,6-diamino-3,4-dihydro-4-oxo-5-N-methylformamidopyrimidine in 5'-TCAT-(N6-(2-deoxy-D-erythro-pentofuranosyl)-2,6-diamino-3,4-dihydro-4-oxo-5-N-methylformamidopyrimidine)-GAATCCTTACGAGCATCGCCCCC-3') [Christov 2009]; steady-state parameters for the enzyme catalyzed insertion opposite and extension past O2-alkyl-dT [Gowda 2012]; steady-state kinetic parameters for next base extension from G:C and AP site:A (or C) template:primer termini [Lim 2012]; 0.00019 s-1 for dTTP (pH 7.5, 37°C, dNTP incorporation opposite DNA lesions, template base: N2-BzG) [Lim 2012]; 0.00032 s-1 for dGTP (pH 7.5, 37°C, dNTP incorporation opposite DNA lesions, template base: O6-MeG) [Lim 2012]; 0.00055 s-1 for dGTP (pH 7.5, 37°C, dNTP incorporation opposite DNA lesions, template base: O6-BzG) [Lim 2012]; 0.0012 s-1 for dATP (pH 7.5, 37°C, dNTP incorporation opposite DNA lesions, template base: O6-BzG) [Lim 2012]; 0.0016 s-1 for dATP (pH 7.5, 37°C, dNTP incorporation opposite DNA lesions, template base: N2-BzG) [Lim 2012]; 0.0016 s-1 for dGTP (pH 7.5, 37°C, dNTP incorporation opposite DNA lesions, template base: N2-BzG) [Lim 2012]; 0.0022 s-1 for dCTP (pH 7.5, 37°C, dNTP incorporation opposite DNA lesions, template: abasic site) [Lim 2012]; 0.0023 s-1 for dTTP (pH 7.5, 37°C, dNTP incorporation opposite DNA lesions, template base: O6-BzG) [Lim 2012]; 0.0027 s-1 for dATP (pH 7.5, 37°C, dNTP incorporation opposite DNA lesions, template base: N2-MeG) [Lim 2012]; 0.0028 s-1 for dATP (pH 7.5, 37°C, dNTP incorporation opposite DNA lesions, template base: G) [Lim 2012]; 0.0033 s-1 for dGTP (pH 7.5, 37°C, dNTP incorporation opposite DNA lesions, template: abasic site) [Lim 2012]; 0.0036 s-1 for dATP (pH 7.5, 37°C, dNTP incorporation opposite DNA lesions, template base: O6-MeG) [Lim 2012]
kcat in Saccharolobus solfataricus: 0.0045 s-1 for dGTP (pH 7.5, 37°C, dNTP incorporation opposite DNA lesions, template base: G) [Lim 2012]; 0.0049 s-1 for dGTP (pH 7.5, 37°C, dNTP incorporation opposite DNA lesions, template base: N2-MeG) [Lim 2012]; 0.0055 s-1 for dCTP (pH 7.5, 37°C, dNTP incorporation opposite DNA lesions, template base: O6-MeG) [Lim 2012]; 0.0057 s-1 for dCTP (pH 7.5, 37°C, dNTP incorporation opposite DNA lesions, template base: O6-BzG) [Lim 2012]; 0.0062 s-1 for dCTP (pH 7.5, 37°C, dNTP incorporation opposite DNA lesions, template base: N2-BzG) [Lim 2012]; 0.021 s-1 for dTTP (pH 7.5, 37°C, dNTP incorporation opposite DNA lesions, template base: G) [Lim 2012]; 0.021 s-1 for dATP (pH 7.5, 37°C, dNTP incorporation opposite DNA lesions, template: abasic site) [Lim 2012]; 0.025 s-1 for dTTP (pH 7.5, 37°C, dNTP incorporation opposite DNA lesions, template base: N2-MeG) [Lim 2012]; 0.025 s-1 for dTTP (pH 7.5, 37°C, dNTP incorporation opposite DNA lesions, template: abasic site) [Lim 2012]; 0.063 s-1 for dTTP (pH 7.5, 37°C, dNTP incorporation opposite DNA lesions, template base: O6-MeG) [Lim 2012]; 0.092 s-1 for dCTP (pH 7.5, 37°C, dNTP incorporation opposite DNA lesions, template base: N2-MeG) [Lim 2012]; 0.38 s-1 for dCTP (pH 7.5, 37°C, dNTP incorporation opposite DNA lesions, template base: G) [Lim 2012]; 0.038 s-1 for dCTP (pH 7.5, 37°C, dCTP insertion opposite the N6dA-(OH)2butyl-GSH in 5'-TCTC-N6dA-(OH)2butyl-GSH-GTTTATGGACCACC-3') [Cho 2013]; 0.042 s-1 for dCTP (pH 7.5, 37°C, dCTP insertion opposite the N6dA-butanetriol in 5'-TCTC-N6dA-butanetriol-GTTTATGGACCACC-3') [Cho 2013]; 0.056 s-1 for dCTP (pH 7.5, 37°C, dCTP insertion opposite an unmodified deoxyadenosine in 5'-TCTCAGTTTATGGACCACC-3') [Cho 2013]; 0.28 s-1 for dTTP (pH 7.5, 37°C, dTTP insertion opposite the N6dA-butanetriol in 5'-TCTC-N6dA-butanetriol-GTTTATGGACCACC-3') [Cho 2013]; 0.35 s-1 for dTTP (pH 7.5, 37°C, dTTP insertion opposite the N6dA-(OH)2butyl-GSH in 5'-TCTC-N6dA-(OH)2butyl-GSH-GTTTATGGACCACC-3') [Cho 2013]; 0.36 s-1 for dTTP (pH 7.5, 37°C, dTTP insertion opposite an unmodified deoxyadenosine in 5'-TCTCAGTTTATGGACCACC-3') [Cho 2013]; 0.02 s-1 for dCTP (pH 7.4, 37°C, steady-state kinetics for single nucleotide primer extension with O6-methylguanine as template) [Stornetta 2013]; 0.02 s-1 for 5-Methyl-dCTP (pH 7.4, 37°C, steady-state kinetics for single nucleotide primer extension with O6-methylguanine as template) [Stornetta 2013]; 0.03 s-1 for 2-thio-dCTP (pH 7.4, 37°C, steady-state kinetics for single nucleotide primer extension with O6-methylguanine as template) [Stornetta 2013]

Enzyme: EC 2.7.7.7: DNA-directed DNA polymerase.

References:
[DeCarlo 2008] DeCarlo, L.; Gowda, A.S.; Suo, Z.; Spratt, T.E. Formation of purine-purine mispairs by Sulfolobus solfataricus DNA polymerase IV (2008), Biochemistry, 47, 8157-8164.
[Fiala 2008] Fiala, K.A.; Sherrer, S.M.; Brown, J.A.; Suo, Z. Mechanistic consequences of temperature on DNA polymerization catalyzed by a Y-family DNA polymerase (2008), Nucleic Acids Res., 36, 1990-2001.
[Brown 2008] Brown, J.A.; Newmister, S.A.; Fiala, K.A.; Suo, Z. Mechanism of double-base lesion bypass catalyzed by a Y-family DNA polymerase (2008), Nucleic Acids Res., 36, 3867-3878.
[Irimia 2006] Irimia, A.; Zang, H.; Loukachevitch, L.V.; Eoff, R.L.; Guengerich, F.P.; Egli, M. Calcium is a cofactor of polymerization but inhibits pyrophosphorolysis by the Sulfolobus solfataricus DNA polymerase Dpo4 (2006), Biochemistry, 45, 5949-5956.
[Eoff 2009b] Eoff, R.L.; Stafford, J.B.; Szekely, J.; Rizzo, C.J.; Egli, M.; Guengerich, F.P.; Marnett, L.J. Structural and functional analysis of Sulfolobus solfataricus Y-family DNA polymerase Dpo4-catalyzed bypass of the malondialdehyde-deoxyguanosine adduct (2009), Biochemistry, 48, 7079-7088.
[Brown 2009] Brown, J.A.; Suo, Z. Elucidating the kinetic mechanism of DNA polymerization catalyzed by Sulfolobus solfataricus P2 DNA polymerase B1 (2009), Biochemistry, 48, 7502-7511.
[Bauer 2012] Bauer, R.J.; Begley, M.T.; Trakselis, M.A. Kinetics and fidelity of polymerization by DNA polymerase III from Sulfolobus solfataricus (2012), Biochemistry, 51, 1996-2007.
[Zhang 2010a] Zhang, L.; Lou, H.; Guo, L.; Zhan, Z.; Duan, Z.; Guo, X.; Huang, L. Accurate DNA synthesis by Sulfolobus solfataricus DNA polymerase B1 at high temperature (2010), Extremophiles, 14, 107-117.
[Cramer 2005] Cramer, J.; Restle, T. Pre-steady-state kinetic characterization of the DinB homologue DNA polymerase of Sulfolobus solfataricus (2005), J. Biol. Chem., 280, 40552-40558.
[Zang 2006b] Zang, H.; Irimia, A.; Choi, J.Y.; Angel, K.C.; Loukachevitch, L.V.; Egli, M.; Guengerich, F.P. Efficient and high fidelity incorporation of dCTP opposite 7,8-dihydro-8-oxodeoxyguanosine by Sulfolobus solfataricus DNA polymerase Dpo4 (2006), J. Biol. Chem., 281, 2358-2372.
[Eoff 2007b] Eoff, R.L.; Irimia, A.; Egli, M.; Guengerich, F.P. Sulfolobus solfataricus DNA polymerase Dpo4 is partially inhibited by "wobble" pairing between O6-methylguanine and cytosine, but accurate bypass is preferred (2007), J. Biol. Chem., 282, 1456-1467.
[Zhang 2009d] Zhang, H.; Beckman, J.W.; Guengerich, F.P. Frameshift deletion by Sulfolobus solfataricus P2 DNA polymerase Dpo4 T239W is selective for purines and involves normal conformational change followed by slow phosphodiester bond formation (2009), J. Biol. Chem., 284, 35144-35153.
[Zhang 2009e] Zhang, H.; Eoff, R.L.; Kozekov, I.D.; Rizzo, C.J.; Egli, M.; Guengerich, F.P. Versatility of Y-family Sulfolobus solfataricus DNA polymerase Dpo4 in translesion synthesis past bulky N2-alkylguanine adducts (2009), J. Biol. Chem., 284, 3563-3576.
[Zhang 2010b] Zhang, H.; Guengerich, F.P. Effect of N2-guanyl modifications on early steps in catalysis of polymerization by Sulfolobus solfataricus P2 DNA polymerase Dpo4 T239W (2010), J. Mol. Biol., 395, 1007-1018.
[DeLucia 2003] DeLucia, A.M.; Grindley, N.D.; Joyce, C.M. An error-prone family Y DNA polymerase (DinB homolog from Sulfolobus solfataricus) uses a steric gate residue for discrimination against ribonucleotides (2003), Nucleic Acids Res., 31, 4129-4137.
[Maxwell 2013] Maxwell, B.A.; Suo, Z. Single-molecule investigation of substrate binding kinetics and protein conformational dynamics of a B-family replicative DNA polymerase (2013), J. Biol. Chem., 288, 11590-11600.
[Ketkar 2012] Ketkar, A.; Zafar, M.K.; Banerjee, S.; Marquez, V.E.; Egli, M.; Eoff, R.L. Differential furanose selection in the active sites of archaeal DNA polymerases probed by fixed-conformation nucleotide analogues (2012), Biochemistry, 51, 9234-9244.
[Stover 2006] Stover, J.S.; Chowdhury, G.; Zang, H.; Guengerich, F.P.; Rizzo, C.J. Translesion synthesis past the C8- and N2-deoxyguanosine adducts of the dietary mutagen 2-amino-3-methylimidazo[4,5-f]quinoline in the NarI recognition sequence by prokaryotic DNA polymerases (2006), Chem. Res. Toxicol., 19, 1506-1517.
[Christov 2009] Christov, P.P.; Angel, K.C.; Guengerich, F.P.; Rizzo, C.J. Replication past the N5-methyl-formamidopyrimidine lesion of deoxyguanosine by DNA polymerases and an improved procedure for sequence analysis of in vitro bypass products by mass spectrometry (2009), Chem. Res. Toxicol., 22, 1086-1095.
[Gowda 2012] Gowda, A.S.; Krishnegowda, G.; Suo, Z.; Amin, S.; Spratt, T.E. Low fidelity bypass of O(2)-(3-pyridyl)-4-oxobutylthymine, the most persistent bulky adduct produced by the tobacco specific nitrosamine 4-(methylnitrosamino)-1-(3-pyridyl)-1-butanone by model DNA polymerases (2012), Chem. Res. Toxicol., 25, 1195-1202.
[Lim 2012] Lim, S.; Song, I.; Guengerich, F.P.; Choi, J.Y. Effects of N(2)-alkylguanine, O(6)-alkylguanine, and abasic lesions on DNA binding and bypass synthesis by the euryarchaeal B-family DNA polymerase vent (exo(-)) (2012), Chem. Res. Toxicol., 25, 1699-1707.
[Cho 2013] Cho, S.H.; Guengerich, F.P. Replication past the butadiene diepoxide-derived DNA adduct S-[4-(N(6)-deoxyadenosinyl)-2,3-dihydroxybutyl]glutathione by DNA polymerases (2013), Chem. Res. Toxicol., 26, 1005-1013.
[Stornetta 2013] Stornetta, A.; Angelov, T.; Guengerich, F.P.; Sturla, S.J. Incorporation of nucleoside probes opposite O6-methylguanine by Sulfolobus solfataricus DNA polymerase Dpo4: importance of hydrogen bonding (2013), Chembiochem, 14, 1634-1639.
[Walsh 2013] Walsh, J.M.; Ippoliti, P.J.; Ronayne, E.A.; Rozners, E.; Beuning, P.J. Discrimination against major groove adducts by Y-family polymerases of the DinB subfamily (2013), DNA Repair, 12, 713-722.
[Kokoska 2002] Kokoska, R.J.; Bebenek, K.; Boudsocq, F.; Woodgate, R.; Kunkel, T.A. Low fidelity DNA synthesis by a y family DNA polymerase due to misalignment in the active site (2002), J. Biol. Chem., 277, 19633-19638.
[Beckman 2008] Beckman, J.W.; Wang, Q.; Guengerich, F.P. Kinetic analysis of correct nucleotide insertion by a Y-family DNA polymerase reveals conformational changes both prior to and following phosphodiester bond formation as detected by tryptophan fluorescence (2008), J. Biol. Chem., 283, 36711-36723.
[Sherrer 2009] Sherrer, S.M.; Brown, J.A.; Pack, L.R.; Jasti, V.P.; Fowler, J.D.; Basu, A.K.; Suo, Z. Mechanistic studies of the bypass of a bulky single-base lesion catalyzed by a Y-family DNA polymerase (2009), J. Biol. Chem., 284, 6379-6388.
[Choi 2011] Choi, J.Y.; Eoff, R.L.; Pence, M.G.; Wang, J.; Martin, M.V.; Kim, E.J.; Folkmann, L.M.; Guengerich, F.P. Roles of the four DNA polymerases of the crenarchaeon Sulfolobus solfataricus and accessory proteins in DNA replication (2011), J. Biol. Chem., 286, 31180-31193.
[Zhang 2009f] Zhang, H.; Bren, U.; Kozekov, I.D.; Rizzo, C.J.; Stec, D.F.; Guengerich, F.P. Steric and electrostatic effects at the C2 atom substituent influence replication and miscoding of the DNA deamination product deoxyxanthosine and analogs by DNA polymerases (2009), J. Mol. Biol., 392, 251-269.
[Trincao 2004] Trincao, J.; Johnson, R.E.; Wolfle, W.T.; Escalante, C.R.; Prakash, S.; Prakash, L.; Aggarwal, A.K. Dpo4 is hindered in extending a G.T mismatch by a reverse wobble (2004), Nat. Struct. Mol. Biol., 11, 457-462.
[Johnson 2005] Johnson, R.E.; Prakash, L.; Prakash, S. Distinct mechanisms of cis-syn thymine dimer bypass by Dpo4 and DNA polymerase eta (2005), Proc. Natl. Acad. Sci. USA, 102, 12359-1236.
[Sholder 2014] Sholder, G.; Loechler, E.L. A method to accurately quantitate intensities of (32)P-DNA bands when multiple bands appear in a single lane of a gel is used to study dNTP insertion opposite a benzo[a]pyrene-dG adduct by Sulfolobus DNA polymerases Dpo4 and Dbh (2014), DNA Repair, 25, 97-103.